Reaction: Palmitoyl-CoA + Ferricenium hexafluorophosphate <-> trans-Hexadec-2-enoyl-CoA + Ferrocene + Hexafluorophosphate (SABIO-RK)

Homo sapiens: long-chain-acyl-CoA dehydrogenase (EC 1.3.8.8), ACADM (P11310). Source: Medium-Long-Chain Chimeric Human Acyl-Coa Dehydrogenase: Medium-Chain Enzyme with the Active Center Base Arrangement of Long-Chain Acyl-CoA Dehydrogenase (PMID 8823175).
  - Palmitoyl-CoA + Ferricenium hexafluorophosphate => Hexafluorophosphate + trans-Hexadec-2-enoyl-CoA + Ferrocene; recombinant; pH 7.6, 25 °C; Vmax 2.333 s^-1, concentration(Ferricenium hexafluorophosphate) 0.0002 M, Km(Palmitoyl-CoA) 1.6e-06 M, Vmax/Km(Palmitoyl-CoA) 1.467e+06 M^-1 s^-1
  - Ferricenium hexafluorophosphate + Palmitoyl-CoA => Ferrocene + Hexafluorophosphate + trans-Hexadec-2-enoyl-CoA
Homo sapiens: long-chain-acyl-CoA dehydrogenase (EC 1.3.8.8), ACADL (P28330). Source: Medium-Long-Chain Chimeric Human Acyl-Coa Dehydrogenase: Medium-Chain Enzyme with the Active Center Base Arrangement of Long-Chain Acyl-CoA Dehydrogenase (PMID 8823175).
  - Ferricenium hexafluorophosphate + Palmitoyl-CoA => Ferrocene + Hexafluorophosphate + trans-Hexadec-2-enoyl-CoA; recombinant; pH 7.6, 25 °C; Km(Palmitoyl-CoA) 1.4e-05 M, Vmax/Km(Palmitoyl-CoA) 4.333e+05 M^-1 s^-1, concentration(Ferricenium hexafluorophosphate) 0.0002 M, Vmax 5 s^-1